Schematic presentation of pathogen-induced A20 and its role in promoting H. pylori infection
NF-κB-regulated ubiquitin-editing enzyme A20 paves the way for infection persistency. Michelle C. C. Lim, et al. Cell Cycle. 2018;17(1):3-4. PMC5815440, F1

Schematic presentation of pathogen-induced A20 and its role in promoting H. pylori infection. In response to infection by extra- and intracellular pathogens (different colored rods), the host activates multiple signaling cascades, one of which is the NF-κB signaling pathway. NF-κB-induced A20 can be advantageous for pathogen infection. In H. pylori-infected gastric epithelial cells, A20 participates in the apoptotic cell death pathway by deubiquitinylating procaspase-8. Interestingly, the scaffold protein p62 is important for this interaction of A20 with procaspase-8. These events suppress host apoptotic cell death, which is beneficial for the colonization and persistence of H. pylori.

Text mining of the figure suggests these Homo sapiens genes: GTF2H1, SQSTM1, KHDRBS1, NUP62, DCTN4, TNFAIP3, IGKV1-27, NFKB1
